BioModels MODEL0847712949: Kurata2002_SinoatrialNode

Publication: PMID 12384487

This a model from the article:
Dynamical description of sinoatrial node pacemaking: improved mathematical model for primary pacemaker cell.
Kurata Y, Hisatome I, Imanishi S, Shibamoto T. Am J Physiol Heart Circ Physiol 2002 Nov;283(5):H2074-101 12384487 ,
Abstract:
We developed an improved mathematical model for a single primary pacemaker cell of the rabbit sinoatrial node. Original features of our model include 1) incorporation of the sustained inward current (I(st)) recently identified in primary pacemaker cells, 2) reformulation of voltage- and Ca(2+)-dependent inactivation of the L-type Ca(2+) channel current (I(Ca,L)), 3) new expressions for activation kinetics of the rapidly activating delayed rectifier K(+) channel current (I(Kr)), and 4) incorporation of the subsarcolemmal space as a diffusion barrier for Ca(2+). We compared the simulated dynamics of our model with those of previous models, as well as with experimental data, and examined whether the models could accurately simulate the effects of modulating sarcolemmal ionic currents or intracellular Ca(2+) dynamics on pacemaker activity. Our model represents significant improvements over the previous models, because it can 1) simulate whole cell voltage-clamp data for I(Ca,L), I(Kr), and I(st); 2) reproduce the waveshapes of spontaneous action potentials and ionic currents during action potential clamp recordings; and 3) mimic the effects of channel blockers or Ca(2+) buffers on pacemaker activity more accurately than the previous models.
This model was taken from the CellML repository and automatically converted to SBML.
The original model was: Kurata Y, Hisatome I, Imanishi S, Shibamoto T. (2002) - version05
The original CellML model was created by:
Noble, Penny,
The University of Oxford


Rules and equations
- d(V_membrane)/dt = (-(i_CaL + i_CaT + i_Kr + i_Ks + i_to + i_sus + i_h + i_st + i_b_Na + i_K_ACh + i_NaK + i_NaCa)) / 1
- d(d_L_type_calcium_channel_current_d_gate)/dt = (d_infinity_L_type_calcium_channel_current_d_gate - d_L_type_calcium_channel_current_d_gate) / tau_d_L_type_calcium_channel_current_d_gate
- d(f_L_type_calcium_channel_current_f_gate)/dt = (f_infinity_L_type_calcium_channel_current_f_gate - f_L_type_calcium_channel_current_f_gate) / tau_f_L_type_calcium_channel_current_f_gate
- d(fCa)/dt = (fCa_infinity - fCa) / tau_fCa
- d(d_T_type_calcium_channel_current_d_gate)/dt = (d_infinity_T_type_calcium_channel_current_d_gate - d_T_type_calcium_channel_current_d_gate) / tau_d_T_type_calcium_channel_current_d_gate
- d(f_T_type_calcium_channel_current_f_gate)/dt = (f_infinity_T_type_calcium_channel_current_f_gate - f_T_type_calcium_channel_current_f_gate) / tau_f_T_type_calcium_channel_current_f_gate
- d(paS)/dt = (pa_infinity - paS) / tau_paS
- d(paF)/dt = (pa_infinity - paF) / tau_paF
- d(piy)/dt = (pi_infinity - piy) / tau_pi
- d(n)/dt = (n_infinity - n) / tau_n
- d(q)/dt = (q_infinity - q) / tau_q
- d(r)/dt = (r_infinity - r) / tau_r
- d(y)/dt = (y_infinity - y) / tau_y
- d(qa)/dt = (qa_infinity - qa) / tau_qa
- d(qi)/dt = (qi_infinity - qi) / tau_qi
- d(Nai)/dt = (-(i_h_Na + i_st + i_b_Na + 3 * i_NaK + 3 * i_NaCa)) * Cm / (1 * F * (V_i + V_sub))
- d(Ki)/dt = (-(i_Kr + i_Ks + i_to + i_sus + i_h_K + i_K_ACh + (-2) * i_NaK)) * Cm / (1 * F * (V_i + V_sub))
- d(Cai)/dt = (j_Ca_dif * V_sub - j_up * V_up) / V_i - (CM_tot * delta_fCMi + TC_tot * delta_fTC + TMC_tot * delta_fTMC)
- d(Ca_sub_intracellular_ion_concentrations)/dt = ((-(i_CaL + i_CaT - 2 * i_NaCa)) * Cm / (1 * 2 * F) + j_rel * V_rel) / V_sub - (j_Ca_dif + CM_tot * delta_fCMs)
- d(Ca_up)/dt = j_up - j_tr * V_rel / V_up
- d(Ca_rel)/dt = j_tr - (j_rel + CQ_tot * delta_fCQ)
- d(fTC)/dt = delta_fTC
- d(fTMC)/dt = delta_fTMC
- d(fTMM)/dt = delta_fTMM
- d(fCMi)/dt = delta_fCMi
- d(fCMs)/dt = delta_fCMs
- d(fCQ)/dt = delta_fCQ
- E_Na = R * T / F * ln(Nao / Nai)
- E_K = R * T / F * ln(Ko / Ki)
- i_CaL = g_CaL * (V_membrane - E_CaL) * d_L_type_calcium_channel_current_d_gate * f_L_type_calcium_channel_current_f_gate * fCa
- d_infinity_L_type_calcium_channel_current_d_gate = 1 / (1 + exp((-(V_L_type_calcium_channel_current_d_gate + 14.1)) / 6))
- tau_d_L_type_calcium_channel_current_d_gate = 1 / (alpha_d + beta_d)
- alpha_d = (-0.02839) * (V_L_type_calcium_channel_current_d_gate + 35) / (exp((-(V_L_type_calcium_channel_current_d_gate + 35)) / 2.5) - 1) - 0.0849 * V_L_type_calcium_channel_current_d_gate / (exp((-V_L_type_calcium_channel_current_d_gate) / 4.808) - 1)
- beta_d = 0.01143 * (V_L_type_calcium_channel_current_d_gate - 5) / (exp((V_L_type_calcium_channel_current_d_gate - 5) / 2.5) - 1)
- f_infinity_L_type_calcium_channel_current_f_gate = 1 / (1 + exp((V_L_type_calcium_channel_current_f_gate + 30) / 5))
- tau_f_L_type_calcium_channel_current_f_gate = 44.3 + 257.1 * exp(-((V_L_type_calcium_channel_current_f_gate + 32.5) / 13.9)^2)
- alpha_fCa = Km_fCa * beta_fCa
- fCa_infinity = Km_fCa / (Km_fCa + Ca_sub_L_type_calcium_channel_current_fCa_gate)
- tau_fCa = fCa_infinity / alpha_fCa
- i_CaT = g_CaT * (V_membrane - E_CaT) * d_T_type_calcium_channel_current_d_gate * f_T_type_calcium_channel_current_f_gate
- d_infinity_T_type_calcium_channel_current_d_gate = 1 / (1 + exp((-(V_T_type_calcium_channel_current_d_gate + 26.3)) / 6))
- tau_d_T_type_calcium_channel_current_d_gate = 1 / (1.068 * exp((V_T_type_calcium_channel_current_d_gate + 26.3) / 30) + 1.068 * exp((-(V_T_type_calcium_channel_current_d_gate + 26.3)) / 30))
- f_infinity_T_type_calcium_channel_current_f_gate = 1 / (1 + exp((V_T_type_calcium_channel_current_f_gate + 61.7) / 5.6))
- tau_f_T_type_calcium_channel_current_f_gate = 1 / (0.0153 * exp((-(V_T_type_calcium_channel_current_f_gate + 61.7)) / 83.3) + 0.015 * exp((V_T_type_calcium_channel_current_f_gate + 61.7) / 15.38))
- g_Kr = 0.025 * (Ko / 1)^0.59
- i_Kr = g_Kr * (V_membrane - E_K) * (0.6 * paF + 0.4 * paS) * piy
- pa_infinity = 1 / (1 + exp((-(V_rapidly_activating_delayed_rectifier_potassium_current_pa_gate + 23.2)) / 10.6))
- tau_paS = 0.846554 / (0.0042 * exp(V_rapidly_activating_delayed_rectifier_potassium_current_pa_gate / 17) + 0.00015 * exp((-V_rapidly_activating_delayed_rectifier_potassium_current_pa_gate) / 21.6))
- tau_paF = 0.846554 / (0.0372 * exp(V_rapidly_activating_delayed_rectifier_potassium_current_pa_gate / 15.9) + 0.00096 * exp((-V_rapidly_activating_delayed_rectifier_potassium_current_pa_gate) / 22.5))
- pi_infinity = 1 / (1 + exp((V_rapidly_activating_delayed_rectifier_potassium_current_pi_gate + 28.6) / 17.1))
- tau_pi = 1 / (0.1 * exp((-V_rapidly_activating_delayed_rectifier_potassium_current_pi_gate) / 54.645) + 0.656 * exp(V_rapidly_activating_delayed_rectifier_potassium_current_pi_gate / 106.157))
- E_Ks = R * T / F * ln((Ko + 0.12 * Nao) / (Ki + 0.12 * Nai))
- i_Ks = g_Ks * (V_membrane - E_Ks) * n^2
- n_infinity = alpha_n / (alpha_n + beta_n)
- tau_n = 1 / (alpha_n + beta_n)
- alpha_n = 0.014 / (1 + exp((-(V_slowly_activating_delayed_rectifier_potassium_current_n_gate - 40)) / 9))
- beta_n = 0.001 * exp((-V_slowly_activating_delayed_rectifier_potassium_current_n_gate) / 45)
- i_to = g_to * (V_membrane - E_K) * q * r
- i_sus = g_sus * (V_membrane - E_K) * r
- q_infinity = 1 / (1 + exp((V_AP_sensitive_currents_q_gate + 49) / 13))
- tau_q = 0.6 * (65.17 / (0.57 * exp((-0.08) * (V_AP_sensitive_currents_q_gate + 44)) + 0.065 * exp(0.1 * (V_AP_sensitive_currents_q_gate + 45.93))) + 10.1)
- r_infinity = 1 / (1 + exp((-(V_AP_sensitive_currents_r_gate - 19.3)) / 15))
- tau_r = 0.66 * 1.4 * (15.59 / (1.037 * exp(0.09 * (V_AP_sensitive_currents_r_gate + 30.61)) + 0.369 * exp((-0.12) * (V_AP_sensitive_currents_r_gate + 23.84))) + 2.98)
- i_h_Na = g_h_Na * (V_membrane - E_Na) * y^2
- i_h_K = g_h_K * (V_membrane - E_K) * y^2
- i_h = i_h_Na + i_h_K
- y_infinity = 1 / (1 + exp((V_hyperpolarisation_activated_current_y_gate + 64) / 13.5))
- tau_y = 0.716653 / (exp((-(V_hyperpolarisation_activated_current_y_gate + 386.9)) / 45.302) + exp((V_hyperpolarisation_activated_current_y_gate - 73.08) / 19.231))
- i_st = g_st * (V_membrane - E_st) * qa * qi
- qa_infinity = 1 / (1 + exp((-(V_sustained_inward_current_qa_gate + 57)) / 5))
- tau_qa = 1 / (alpha_qa + beta_qa)
- alpha_qa = 1 / (0.15 * exp((-V_sustained_inward_current_qa_gate) / 11) + 0.2 * exp((-V_sustained_inward_current_qa_gate) / 700))
- beta_qa = 1 / (16 * exp(V_sustained_inward_current_qa_gate / 8) + 15 * exp(V_sustained_inward_current_qa_gate / 50))
- qi_infinity = alpha_qi / (alpha_qi + beta_qi)
- tau_qi = 6.65 / (alpha_qi + beta_qi)
- alpha_qi = 1 / (3100 * exp(V_sustained_inward_current_qi_gate / 13) + 700 * exp(V_sustained_inward_current_qi_gate / 70))
- beta_qi = 1 / (95 * exp((-V_sustained_inward_current_qi_gate) / 10) + 50 * exp((-V_sustained_inward_current_qi_gate) / 700)) + 0.000229 / (1 + exp((-V_sustained_inward_current_qi_gate) / 5))
- i_b_Na = g_b_Na * (V_membrane - E_Na)
- g_K_ACh = 0.0011 * (Ko / 1)^0.41
- i_K_ACh = g_K_ACh * (Ki - Ko * exp((-V_membrane) * F / (R * T))) / 1
- i_NaK = i_NaK_max * (1 + (Km_Kp / Ko)^1.2)^(-1) * (1 + (Km_Nap / Nai)^1.3)^(-1) * (1 + exp((-(V_membrane - E_Na + 120)) / 30))^(-1)
- i_NaCa = kNaCa * (x2 * k21 - x1 * k12) / (x1 + x2 + x3 + x4)
- x1 = k41 * k34 * (k23 + k21) + k21 * k32 * (k43 + k41)
- x2 = k32 * k43 * (k14 + k12) + k41 * k12 * (k34 + k32)
- x3 = k14 * k43 * (k23 + k21) + k12 * k23 * (k43 + k41)
- x4 = k23 * k34 * (k14 + k12) + k14 * k21 * (k34 + k32)
- k43 = Nai / (K3ni + Nai)
- k12 = Ca_sub_intracellular_ion_concentrations / Kci * exp((-Qci) * V_membrane * F / (R * T)) / di
- k14 = Nai / K1ni * Nai / K2ni * (1 + Nai / K3ni) * exp(Qn * V_membrane * F / (2 * R * T)) / di
- k41 = exp((-Qn) * V_membrane * F / (2 * R * T))
- di = 1 + Ca_sub_intracellular_ion_concentrations / Kci * (1 + exp((-Qci) * V_membrane * F / (R * T)) + Nai / Kcni) + Nai / K1ni * (1 + Nai / K2ni * (1 + Nai / K3ni))
- k34 = Nao / (K3no + Nao)
- k21 = Cao / Kco * exp(Qco * V_membrane * F / (R * T)) / do
- k23 = Nao / K1no * Nao / K2no * (1 + Nao / K3no) * exp((-Qn) * V_membrane * F / (2 * R * T)) / do
- k32 = exp(Qn * V_membrane * F / (2 * R * T))
- do = 1 + Cao / Kco * (1 + exp(Qco * V_membrane * F / (R * T))) + Nao / K1no * (1 + Nao / K2no) * (1 + Nao / K3no)
- j_Ca_dif = (Ca_sub_intracellular_ion_concentrations - Cai) / tau_dif_Ca
- j_rel = P_rel * (Ca_rel - Ca_sub_intracellular_ion_concentrations) / (1 + (K_rel / Ca_sub_intracellular_ion_concentrations)^2)
- j_up = P_up / (1 + K_up / Cai)
- j_tr = (Ca_up - Ca_rel) / tau_tr
- delta_fTC = kf_TC * Cai * (1 - fTC) - kb_TC * fTC
- delta_fTMC = kf_TMC * Cai * (1 - (fTMC + fTMM)) - kb_TMC * fTMC
- delta_fTMM = kf_TMM * Mgi * (1 - (fTMC + fTMM)) - kb_TMM * fTMM
- delta_fCMi = kf_CM * Cai * (1 - fCMi) - kb_CM * fCMi
- delta_fCMs = kf_CM * Ca_sub_intracellular_ion_concentrations * (1 - fCMs) - kb_CM * fCMs
- delta_fCQ = kf_CQ * Ca_rel * (1 - fCQ) - kb_CQ * fCQ

Parameters
V_membrane (V) = -58.6003 millivolt; R = 8.3144e+15 attojoule per millimole kelvin; T = 310.15 kelvin; F = 9.6485e+16 femtocoulomb per millimole; Cm = 32 picoF; g_CaL = 0.58 nanoS; E_CaL = 45 millivolt; d_L_type_calcium_channel_current_d_gate (d) = 0.000602055; V_L_type_calcium_channel_current_d_gate (V) millivolt; time_L_type_calcium_channel_current_d_gate (time) millisecond; f_L_type_calcium_channel_current_f_gate (f) = 0.627; V_L_type_calcium_channel_current_f_gate (V) millivolt
time_L_type_calcium_channel_current_f_gate (time) millisecond; fCa = 0.58958; beta_fCa = 60 per millimolar millisecond; Km_fCa = 0.00035 millimolar; V_L_type_calcium_channel_current_fCa_gate (V) millivolt; Ca_sub_L_type_calcium_channel_current_fCa_gate (Ca_sub) millimolar; time_L_type_calcium_channel_current_fCa_gate (time) millisecond; g_CaT = 0.458 nanoS; E_CaT = 45 millivolt; d_T_type_calcium_channel_current_d_gate (d) = 0.00457188; V_T_type_calcium_channel_current_d_gate (V) millivolt; time_T_type_calcium_channel_current_d_gate (time) millisecond
f_T_type_calcium_channel_current_f_gate (f) = 0.249638; V_T_type_calcium_channel_current_f_gate (V) millivolt; time_T_type_calcium_channel_current_f_gate (time) millisecond; paS = 0.629323; paF = 0.349363; V_rapidly_activating_delayed_rectifier_potassium_current_pa_gate (V) millivolt; time_rapidly_activating_delayed_rectifier_potassium_current_pa_gate (time) millisecond; piy = 0.852397; V_rapidly_activating_delayed_rectifier_potassium_current_pi_gate (V) millivolt; time_rapidly_activating_delayed_rectifier_potassium_current_pi_gate (time) millisecond; g_Ks = 0.0259 nanoS; n = 0.0544097
V_slowly_activating_delayed_rectifier_potassium_current_n_gate (V) millivolt; time_slowly_activating_delayed_rectifier_potassium_current_n_gate (time) millisecond; g_to = 0.18 nanoS; g_sus = 0.02 nanoS; q = 0.531447; V_AP_sensitive_currents_q_gate (V) millivolt; time_AP_sensitive_currents_q_gate (time) millisecond; r = 0.00555049; V_AP_sensitive_currents_r_gate (V) millivolt; time_AP_sensitive_currents_r_gate (time) millisecond; g_h_Na = 0.143737 nanoS; g_h_K = 0.231263 nanoS
y = 0.0671567; V_hyperpolarisation_activated_current_y_gate (V) millivolt; time_hyperpolarisation_activated_current_y_gate (time) millisecond; g_st = 0.015 nanoS; E_st = 37.4 millivolt; qa = 0.426018; V_sustained_inward_current_qa_gate (V) millivolt; time_sustained_inward_current_qa_gate (time) millisecond; qi = 0.33333; V_sustained_inward_current_qi_gate (V) millivolt; time_sustained_inward_current_qi_gate (time) millisecond; g_b_Na = 0.0054 nanoS
Km_Kp = 1.4 millimolar; Km_Nap = 14 millimolar; i_NaK_max = 3.6 picoA; kNaCa = 125 picoA; Qci = 0.1369; Qn = 0.4315; Qco = 0; K3ni = 26.44 millimolar; Kci = 0.0207 millimolar; K1ni = 395.3 millimolar; K2ni = 2.289 millimolar; Kcni = 26.44 millimolar
K3no = 4.663 millimolar; K1no = 1628 millimolar; K2no = 561.4 millimolar; Kco = 3.663 millimolar; tau_dif_Ca = 0.04 millisecond; tau_tr = 60 millisecond; K_rel = 0.0012 millimolar; P_up = 0.005 millimolar per millisecond; P_rel = 0.5 per millisecond; K_up = 0.0006 millimolar; Cai = 0.000312495 millimolar; Cao = 2 millimolar
Ca_up = 1.46234 millimolar; Ca_rel = 0.296742 millimolar; Ca_sub_intracellular_ion_concentrations (Ca_sub) = 0.000190747 millimolar; Nai = 9.43865 millimolar; Nao = 140 millimolar; Ki = 139.984 millimolar; Ko = 5.4 millimolar; Mgi = 2.5 millimolar; V_i = 1.5835e-12 litre; V_rel = 4.2223e-15 litre; V_up = 4.0816e-14 litre; V_sub = 3.5098e-14 litre
TC_tot = 0.031; TMC_tot = 0.062; CM_tot = 0.045; CQ_tot = 10; fTMM = 0.350601 millimolar; fCMi = 0.116947 millimolar; fCMs = 0.074632 millimolar; fTC = 0.0592063 millimolar; fTMC = 0.602955 millimolar; fCQ = 0.260317 millimolar; kf_TC = 88.8 per millimolar millisecond; kf_TMM = 2.277 per millimolar millisecond
kf_TMC = 227.7 per millimolar millisecond; kf_CM = 227.7 per millimolar millisecond; kf_CQ = 0.534 per millimolar millisecond; kb_TC = 0.446 per millisecond; kb_TMC = 0.00751 per millisecond; kb_TMM = 0.751 per millisecond; kb_CM = 0.542 per millisecond; kb_CQ = 0.445 per millisecond